Beta-oxidation of pristanoyl-CoA

Organism: Homo sapiens
Source: Reactome R-HSA-389887; GO: fatty acid beta-oxidation using acyl-CoA oxidase (GO:0033540)

Pristanoyl-CoA, generated in the peroxisome by alpha-oxidation of dietary phytanic acid, is further catabolized by three cycles of peroxisomal beta-oxidation to yield 4,8-dimethylnonanoyl-CoA, acetyl-CoA and two molecules of propionyl-CoA. These molecules in turn are converted to carnitine conjugates, which can be transported to mitochondria (Wanders and Waterham 2006, Verhoeven et al. 1998, Ferdinandusse et al. 1999).
Evidence (PubMed): 9469587, 10486279, 16756494

Parent pathway: Peroxisomal lipid metabolism

Steps in order:

(1) (2R)-pristanoyl-CoA => (2S)-pristanoyl-CoA
Inputs: pristanoyl-CoA
Outputs: (2S) Pristanoyl-CoA
Location: peroxisomal matrix
Enzyme or catalyst: AMACR, alpha-methylacyl-CoA racemase activity (EC 5.1.99.4)
Peroxisomal 2-methylacyl-CoA racemase (AMACR) catalyzes the isomerization of (2R)-pristanoyl-CoA to form (2S)-pristanoyl-CoA. The active form of the enzyme is a monomer (Schmitz et al. 1995; Amery et al. 2000; Ferdinandusse et al. 2000).
Evidence (PubMed): 11060344, 11060359, 7649182
Follows, from another pathway: pristanate + CoA-SH + ATP => pristanoyl-CoA + AMP + pyrophosphate (in Alpha-oxidation of phytanate)
Next: step 2, step 3

(2) (2S)-pristanoyl-CoA + O2 => (2E)-pristenoyl-CoA + H2O2
Inputs: (2S) Pristanoyl-CoA + O2
Outputs: trans-2,3-dehydropristanoyl-CoA + H2O2
Location: peroxisomal matrix
Enzyme or catalyst: ACOX2:FAD, ACOXL:FAD, pristanoyl-CoA oxidase activity (EC 1.3.3)
In human liver and kidney tissue, monomeric peroxisomal ACOX2 (bound to FAD cofactor) catalyzes the reaction of (2S)-pristanoyl-CoA and O2 to form trans-2,3-dehydropristanoyl-CoA and H2O2 (Vanhove et al. 1993; Baumgart et al. 1996). A putative acyl-coenzyme A oxidase-like protein ACOXL could catalyse this type of reaction but its activity has not yet been determined.
Where:
  trans-2,3-dehydropristanoyl-CoA = (E)-2,3-didehydropristanoyl-CoA(4-)
  ACOX2:FAD, ACOXL:FAD = any of ACOX2:FAD, ACOXL:FAD
  ACOX2:FAD = complex of ACOX2, FAD(3-)
  ACOXL:FAD = complex of ACOXL, FAD(3-)
Evidence (PubMed): 8943006, 8387517
Next: step 4

(3) (2S)-pristanoyl-CoA + O2 => (2E)-pristenoyl-CoA + H2O2
Inputs: (2S) Pristanoyl-CoA + O2
Outputs: trans-2,3-dehydropristanoyl-CoA + H2O2
Location: peroxisomal matrix
Enzyme or catalyst: ACOX3:FAD, pristanoyl-CoA oxidase activity (EC 1.3.3)
Peroxisomal ACOX3 catalyzes the reaction of (2S)-pristanoyl-CoA and O2 to form trans-2,3-dehydropristanoyl-CoA and H2O2. ACOX3 protein and enzyme activity have been observed in prostate tumors, but are undetectable in normal prostate tissue as well as in liver and kidney (where ACOX2 catalyzes the oxidation of pristanoyl-CoA) (Zha et al. 2005; Vanhooren et al. 1997). The physiological consequences of this differential gene expression are unknown.
Where:
  ACOX3:FAD = complex of ACOX3(1-700), FAD(3-)
Evidence (PubMed): 15599942, 9271077
Next: step 4

(4) trans-2,3-dehydropristanoyl-CoA + H2O => 3-hydroxypristanoyl-CoA
Inputs: trans-2,3-dehydropristanoyl-CoA + H2O
Outputs: 3-hydroxypristanoyl-CoA
Location: peroxisomal matrix
Enzyme or catalyst: HSD17B4 dimer, 3-hydroxyacyl-CoA dehydratase activity (EC 4.2.1.150, 4.2.1.74)
Peroxisomal HSD17B4 dimer catalyzes the reaction of trans-2,3-dehydropristanoyl-CoA and H2O to form 3-hydroxypristanoyl-CoA. The enzyme is bifunctional - an aminoterminal domain catalyzes the dehydrogenation of a variety of 3-hydroxyacyl-CoA's and a carboxyterminal domain catalyzes the hydration of a variety of trans-2,3-dehydroacyl-CoA's, the reaction annotated here (Ferdinandusse et al. 2004; Jiang et al. 1996, 1997). Defects in the enzyme are associated with a severe disorder of peroxisomal fatty acid metabolism in humans (Ferdinandusse et al. 2006).
Where:
  HSD17B4 dimer = complex of 2 HSD17B4(1-736)
Evidence (PubMed): 15060085, 9089413, 16385454, 8902629
Next: step 5

(5) 3-hydroxypristanoyl-CoA + NAD+ => 3-ketoxypristanoyl-CoA + NADH + H+
Inputs: 3-hydroxypristanoyl-CoA + NAD
Outputs: 3-oxopristanoyl-CoA + H+ + NADH
Location: peroxisomal matrix
Enzyme or catalyst: HSD17B4 dimer, (3S)-3-hydroxyacyl-CoA dehydrogenase (NAD+) activity (EC 1.1.1.35)
Peroxisomal HSD17B4 dimer catalyzes the reaction of 3-hydroxypristanoyl-CoA and NAD+ to form 3-ketoxypristanoyl-CoA and NADH + H+. The enzyme is bifunctional - an aminoterminal domain catalyzes the dehydrogenation of a variety of 3-hydroxyacyl-CoA's, the reaction annotated here, and a carboxyterminal domain catalyzes the hydration of a variety of trans-2,3-dehydroacyl-CoA's (Jiang et al. 1996, 1997). Defects in the enzyme are associated with a severe disorder of peroxisomal fatty acid metabolism in humans (Ferdinandusse et al. 2006).
Evidence (PubMed): 9089413, 16385454, 8902629
Next: step 6

(6) 3-oxopristanoyl-CoA + CoA => 4,8,12-trimethyltridecanoyl-CoA + propanoyl-CoA
Inputs: CoA-SH + 3-oxopristanoyl-CoA
Outputs: 4,8,12-trimethyltridecanoyl-CoA + propionyl CoA
Location: peroxisomal matrix
Enzyme or catalyst: SCP2-1, propionyl-CoA C2-trimethyltridecanoyltransferase activity (EC 2.3.1.176)
Peroxisomal SCPx (Non-specific lipid transfer protein; SCP2) catalyzes the reaction of 3-ketopristanoyl-CoA and CoASH to form 4,8,12-trimethyltridecanoyl-CoA and propionyl-CoA. Both intact SCPx and an SCPx fragment corresponding to approximately the 430 aminoterminal residues of the protein are catalytically active in vitro; the latter form may predominate in vivo. Consistent with the role of rat SCPx in the beta-oxidation of branched-chain fatty acids in vitro (Wanders et al. 1997) mutations in the human protein are associated with loss of SCP thiolase activity in cell extracts in vitro, elevated levels of pristanic acid in the blood in vivo and the development of neurological defects (Ferdinandusse et al. 2006).
Where:
  CoA-SH = coenzyme A(4-)
Evidence (PubMed): 16685654, 9245689
Next: step 7, step 9

(7) Conversion of 4,8,12-trimethyltridecanoyl-CoA to 4,8-dimethylnonanoyl-CoA
Inputs: 4,8,12-trimethyltridecanoyl-CoA
Outputs: 4,8-dimethylnonanoyl-CoA
Location: peroxisomal matrix
The beta-oxidation of pristanoyl-CoA requires the conversion of 4,8,12-trimethyltridecanoyl-CoA to 4,8-dimethylnonanoyl-CoA (Verhoeven et al. 1998). This conversion could be mediated by two cycles of beta-oxidation but this specific reaction sequence has not been established experimentally so it is annotated here simply as conversion of 4,8,12-trimethyltridecanoyl-CoA to 4,8-dimethylnonanoyl-CoA with no other reactants and products specified.
Evidence (PubMed): 9469587
Next: step 10, step 8, step 9, step 11

(8) acetyl-CoA + carnitine => acetylcarnitine + CoASH
Inputs: CAR + Ac-CoA
Outputs: CoA-SH + ACAR
Location: peroxisomal matrix
Enzyme or catalyst: CRAT, carnitine O-acetyltransferase activity (EC 2.3.1.7)
Peroxisomal carnitineacetyltransferase (CRAT) catalyzes the reaction of acetyl-CoA and carnitine to form acetylcarnitine and CoASH. The active form of the enzyme is a monomer (Bloisi et al. 1990; Govindasamy et al. 2004; Wu et al. 2003).
Where:
  CAR = (R)-carnitine
  Ac-CoA = acetyl-CoA(4-)
  ACAR = O-acetyl-L-carnitine
Evidence (PubMed): 12562770, 15099582, 2351134
Follows, from another pathway: 3-oxohexacosanoyl-CoA + CoA => acetyl-CoA + tetracosanoyl-CoA (in Beta-oxidation of very long chain fatty acids); Beta-oxidation of tetradecenoyl-CoA to octanoyl-CoA (in Beta-oxidation of very long chain fatty acids)
Leads on, in another pathway, to: NUDT7 hydrolyses CoA-SH to 3',5'-ADP and PPANT (in Peroxisomal lipid metabolism)

(9) propionyl-CoA + carnitine => propionylcarnitine + CoASH
Inputs: CAR + propionyl CoA
Outputs: CoA-SH + Propionylcarnitine
Location: peroxisomal matrix
Enzyme or catalyst: CRAT, carnitine O-acetyltransferase activity (EC 2.3.1.7)
Peroxisomal carnitineacetyltransferase (CRAT) catalyzes the reaction of propionyl-CoA and carnitine to form propionylcarnitine and CoASH. The active form of the enzyme is a monomer (Bloisi et al. 1990; Wu et al. 2003).
Where:
  Propionylcarnitine = O-propanoyl-L-carnitine
Evidence (PubMed): 12562770, 2351134
Leads on, in another pathway, to: NUDT7 hydrolyses CoA-SH to 3',5'-ADP and PPANT (in Peroxisomal lipid metabolism)

(10) acetyl-CoA + H2O => acetate + CoASH + H+
Inputs: H2O + Ac-CoA
Outputs: CoA-SH + H+ + CH3COO-
Location: peroxisomal matrix
Enzyme or catalyst: ACOT8, acetyl-CoA hydrolase activity (EC 3.1.2.1)
Peroxisomal ACOT8 catalyzes the hydrolysis of acetyl-CoA to form acetate and CoASH (Jones et al. 1999; Wanders and Waterham 2006).
Where:
  CH3COO- = acetate
Evidence (PubMed): 10092594, 16756494
Follows, from another pathway: 3-oxohexacosanoyl-CoA + CoA => acetyl-CoA + tetracosanoyl-CoA (in Beta-oxidation of very long chain fatty acids); Beta-oxidation of tetradecenoyl-CoA to octanoyl-CoA (in Beta-oxidation of very long chain fatty acids)
Leads on, in another pathway, to: NUDT7 hydrolyses CoA-SH to 3',5'-ADP and PPANT (in Peroxisomal lipid metabolism)

(11) 4,8-dimethylnonanoyl-CoA + carnitine => 4,8-dimethylnonanoylcarnitine + CoASH
Inputs: CAR + 4,8-dimethylnonanoyl-CoA
Outputs: CoA-SH + 4,8-dimethylnonanoylcarnitine
Location: peroxisomal matrix
Enzyme or catalyst: CROT, carnitine O-octanoyltransferase activity (EC 2.3.1.137)
Peroxisomal CROT catalyzes the reaction of 4,8-dimethylnonanoyl-CoA and carnitine to form 4,8-dimethylnonanoylcarnitine and CoASH (Ferdinandusse et al. 1999).
Where:
  4,8-dimethylnonanoylcarnitine = (R)-4,8-dimethylnonanoylcarnitine
Evidence (PubMed): 10486279
Leads on, in another pathway, to: NUDT7 hydrolyses CoA-SH to 3',5'-ADP and PPANT (in Peroxisomal lipid metabolism)

Participating genes (9): ACOT8, ACOX2, ACOX3, ACOXL, AMACR, CRAT, CROT, HSD17B4, SCP2